A human disease entry

[Genes]
* (CPPB1) KISS1R (KISS1 receptor)
* (CPPB2) MKRN3 (makorin ring finger protein 3)

[Pathways]
* Neuroactive ligand-receptor interaction (hsa04080)
* GnRH secretion (hsa04929)

[Drugs]
* Nafarelin acetate
* Leuprolide acetate
* Triptorelin pamoate
* Histrelin acetate

Name of this disease: Central precocious puberty
KEGG disease H02018
Category: Endocrine and metabolic disease

Central precocious puberty is caused by early maturation of the hypothalamic-pituitary-gonadal axis. Recently, kisspeptin receptor (KISS1R) and its ligand, kisspeptin, were described as an excitatory neuroregulator system for the secretion of gonadotropin-releasing hormone (GnRH). Mutations of the KISS1R gene were identified in patients with impaired pubertal development. It has also been reported that central precocious puberty caused by mutations in the imprinted gene MKRN3.

[Parent group]
* Precocious puberty

[Classification]
* Human diseases in ICD-11 classification > 05 Endocrine, nutritional or metabolic diseases > Endocrine diseases > Disorders of the pituitary hormone system > 5A60  Hyperfunction of pituitary gland

[Cross-references]
* ICD-11: 5A60.3
* MeSH: D011629
* OMIM: 176400 615346

[References]
* Teles MG et al. A GPR54-activating mutation in a patient with central precocious puberty. N Engl J Med 358:709-15 (2008) PMID:18272894 [CPPB1]
* Abreu AP et al. Central precocious puberty caused by mutations in the imprinted gene MKRN3. N Engl J Med 368:2467-75 (2013) PMID:23738509 [CPPB2]
